Glycolysis in Ectopseudomonas mendocina (strain ymp) (Pseudomonas mendocina)

Class: Carbohydrate degradation

Sub-pathway: D-glyceraldehyde 3-phosphate and glycerone phosphate from D-glucose
Step 2 of 4: Glucose-6-phosphate isomerase, gene pgi (Pmen_3594), UniProt A4XYC6, EC 5.3.1.9
  alpha-D-glucose 6-phosphate = beta-D-fructose 6-phosphate [RHEA:11816]
  Location: Cytoplasm
  Function: Catalyzes the reversible isomerization of glucose-6-phosphate to fructose-6-phosphate.
  Evidence for the pathway: by sequence model

Sub-pathway: D-glyceraldehyde 3-phosphate from glycerone phosphate
Step 1 of 1: Triosephosphate isomerase, gene tpiA (Pmen_3612), UniProt A4XYE4, EC 5.3.1.1
  D-glyceraldehyde 3-phosphate = dihydroxyacetone phosphate [RHEA:18585]
  Location: Cytoplasm
  Function: Involved in the gluconeogenesis. Catalyzes stereospecifically the conversion of dihydroxyacetone phosphate (DHAP) to D-glyceraldehyde-3-phosphate (G3P).
  Evidence for the pathway: by sequence model

Sub-pathway: pyruvate from D-glyceraldehyde 3-phosphate
Step 2 of 5: Phosphoglycerate kinase, gene pgk (Pmen_0460), UniProt A4XPG4, EC 2.7.2.3
  (2R)-3-phosphoglycerate + ATP = (2R)-3-phospho-glyceroyl phosphate + ADP [RHEA:14801]
  Location: Cytoplasm
  Evidence for the pathway: by sequence model
Step 3 of 5: 2,3-bisphosphoglycerate-independent phosphoglycerate mutase, gene gpmI (Pmen_4246), UniProt A4Y077, EC 5.4.2.12
  (2R)-2-phosphoglycerate = (2R)-3-phosphoglycerate [RHEA:15901]
  Cofactors: Mn(2+)
  Evidence for the pathway: by sequence model
Step 4 of 5: Enolase, gene eno (Pmen_3033), UniProt A4XWS1, EC 4.2.1.11
  (2R)-2-phosphoglycerate = phosphoenolpyruvate + H2O [RHEA:10164]
  Cofactors: Mg(2+)
  Location: Cytoplasm. Secreted. Cell surface
  Function: Catalyzes the reversible conversion of 2-phosphoglycerate (2-PG) into phosphoenolpyruvate (PEP). It is essential for the degradation of carbohydrates via glycolysis.
  Evidence for the pathway: by sequence model
